Text mining of the figure suggests these Homo sapiens genes: RIF1, POT1, ATM

Caption: Figure 1. Capping activities at S. cerevisiae and human telomeres. In S. cerevisiae, Rap1 and Rif2 inhibit 5′-3′ resection of the telomeric DNA ends and also repress the NHEJ repair pathway. Rif1 supports the function of the CST complex in preventing excessive resection at telomeric ends and Mec1-dependent checkpoint activation. In humans, TRF2 represses ATM signaling and the NHEJ pathway, whereas POT1 prevents ATR activation by inhibiting the binding of the ssDNA-binding protein RPA. POT1 and RAP1 block HR. ATM, ataxia telangiectasia mutated; ATR, ataxia telangiectasia and Rad3-related protein; CST, Cdc13, Stn1, and Ten1; HR, homologous recombination; NHEJ, non-homologous end joining; RPA, replication protein A.
Paper: Telomere uncapping at the crossroad between cell cycle arrest and carcinogenesis. Elisa Gobbini, et al. Mol Cell Oncol. 2014;1(1):e29901. PMC4905175
Pathway figure: Telomere uncapping at the crossroad between cell cycle arrest and carcinogenesis
